MNXR158124: Hexanoyl acyl carrier proteinmalonyl CoA C acyltransferase

Reaction: Trans Hex 2 enoyl acp (MNXM1091735) + NADH (MNXM10) = Hexanoyl acyl carrier protein (MNXM742037) + NAD(+) (MNXM8)
Not balanced or not checked.
Compounds:
- Trans Hex 2 enoyl acp (MNXM1091735; biggM:2theacp)
- NADH (MNXM10; chebi:57945), C21H27N7O14P2, charge -2, SMILES NC(=O)C1=CN([C@@H]2O[C@H](COP(=O)([O-])OP(=O)([O-])OC[C@H]3O[C@@H](N4C=NC5=C4N=CN=C5N)[C@H](O)[C@@H]3O)[C@@H](O)[C@H]2O)C=CC1
- Hexanoyl acyl carrier protein (MNXM742037; biggM:hexacp), C17H31N2O8PS*, charge -1, SMILES [*]OP(=O)([O-])OCC(C)(C)C(O)C(=O)NCCC(=O)NCCSC(=O)CCCCC
- NAD(+) (MNXM8; chebi:57540), C21H26N7O14P2, charge -1, SMILES NC(=O)C1=CC=C[N+]([C@@H]2O[C@H](COP(=O)([O-])OP(=O)([O-])OC[C@H]3O[C@@H](N4C=NC5=C4N=CN=C5N)[C@H](O)[C@@H]3O)[C@@H](O)[C@H]2O)=C1

The same reaction in each source database:
- BiGG HEMAT2 (Hexanoyl acyl carrier proteinmalonyl CoA C acyltransferase): Nicotinamide adenine dinucleotide + Hexanoyl acyl carrier protein = H+ + Nicotinamide adenine dinucleotide - reduced + Trans Hex 2 enoyl acp
